Fibrotic expression profile analysis reveals repurposed drugs with potential anti-fibrotic mode of action
Fibrotic expression profile analysis reveals repurposed drugs with potential anti-fibrotic mode of action. Evangelos Karatzas, et al. PLoS One. 2021;16(4):e0249687. PMC8026018, F7

“Pancreatic secretion”, “Protein digestion and absorption” and “Complement and coagulation cascades” are the 3 pathways that are highlighted exclusively due to their direct association with the genetic information network of IPF and are colored in green. The edge width is commensurate to the number of times an edge was traversed during the IPF PathWalks execution. The “Pancreatic secretion” and “Protein digestion and absorption” pathways are highlighted in IPF, Dupuytren’s Disease, Polycystic Kidney Disease and IgG4-related Disease. The “Pancreatic Secretion” pathway is also highlighted in SSc. The “Complement and coagulation cascades” pathway is highlighted in the use cases of IPF, CF, IgG4-related Disease, Polycystic Kidney Disease and Schistosomiasis.

Candidate Homo sapiens genes, from OCR of the figure and alias matching: MAPK14, MAPK3, MAPK8, MAPK11, MAPK13, MAPK12, MAPK1, MAPK9, MAPK10
